MNXR204243: reaction in the MetaNetX namespace

Reaction: O-(2-Aminoethyl)-5Z,8Z,11Z,14Z-eicosatetraenoate + phosphatidate(2-) = 1-arachidonoyl-sn-glycero-3-phosphoethanolamine + H2O
Not balanced or not checked.
Compounds:
- O-(2-Aminoethyl)-5Z,8Z,11Z,14Z-eicosatetraenoate (MNXM1506874; hmdb:HMDB0245741), C22H37NO2, charge 0, SMILES CCCCCC=CCC=CCC=CCC=CCCCC(=O)OCCN
- phosphatidate(2-) (MNXM1564049; vmhM:pa_hs), C5H5O8P*2, charge -2, SMILES [*]C(=O)OCC(COP(=O)([O-])[O-])OC([*])=O
- 1-arachidonoyl-sn-glycero-3-phosphoethanolamine (MNXM32717; chebi:64395), C25H44NO7P, charge 0, SMILES CCCCC/C=C\C/C=C\C/C=C\C/C=C\CCCC(=O)OC[C@@H](O)COP(=O)(O)OCCN
- H2O (WATER; mnx:WATER), H2O, charge 0, SMILES [H]O[H]

The same reaction in each source database:
- VMH ARACHETH: Water + 1-Arachidonoyl-Sn-Glycero-3-Phosphoethanolamine => h + phosphatidate(2-) + O-Arachidonoyl Ethanolamine
